Organism: Homo sapiens
Location: Membrane; Multi-pass membrane protein
General function: Involved in cell surface receptor linked signaling pathway
Specific function: Receptor for Wnt proteins. Most of frizzled receptors are coupled to the beta-catenin canonical signaling pathway, which leads to the activation of disheveled proteins, inhibition of GSK- 3 kinase, nuclear accumulation of beta-catenin and activation of Wnt target genes. A second signaling pathway involving PKC and calcium fluxes has been seen for some family members, but it is not yet clear if it represents a distinct pathway or if it can be integrated in the canonical pathway, as PKC seems to be required for Wnt-mediated inactivation of GSK-3 kinase. Both pathways seem to involve interactions with G-proteins. May be involved in transduction and intercellular transmission of polarity information during tissue morphogenesis and/or in differentiated tissues. Activated by Wnt3A, Wnt3, Wnt1 and to a lesser extent Wnt2, but not by Wnt4, Wnt5A, Wnt5B, Wnt6, Wnt7A or Wnt7B
Domains: Fz (PF01392), Frizzled (PF01534)

Associated metabolites:
Calcium

Gene Ontology:
Component: cell part; membrane
Function: transmembrane receptor activity; receptor activity; signal transducer activity; molecular transducer activity
Process: signaling; signaling pathway; cell surface receptor linked signaling pathway

References:
PMID 15489334, PMID 12690205, PMID 12853948, PMID 9707618, PMID 10557084, PMID 9813155

Protein: Frizzled-1 (gene FZD1, UniProt Q9UP38, HMDBP07697, locus 7q21); also called Fz-1, FzE1, hFz1